ModelSEED model template for human. Each reaction is followed by the functional roles that bring it into a model.

(+)-Bornyl-diphosphate <=> Geranyldiphosphate (rxn01469; conditional)
Geranyldiphosphate <=> PPi + Camphene (rxn14337; conditional)
1,8-Cineol <=> 6-endo-Hydroxycineole (rxn15787; gapfilling)
NAD + 6-endo-Hydroxycineole <=> NADH + H+ + 6-Oxocineole (rxn02147; conditional)
  requires: 6-endo-hydroxycineole dehydrogenase (EC 1.1.1.241)
NADPH + O2 + H+ + 6-Oxocineole <=> H2O + NADP + 1,6,6-Trimethyl-2,7-dioxabicyclo[3.2.2]nonan-3-one (rxn02148; conditional)
1,6,6-Trimethyl-2,7-dioxabicyclo[3.2.2]nonan-3-one <=> 4,5-Dihydro-5,5-dimethyl-4-(3-oxobutyl)furan-2(3H)-one (rxn11611; gapfilling)
Iridotrial => 7-Deoxyloganate (rxn15788; gapfilling)
NADPH + O2 + H+ + 7-Deoxyloganate <=> H2O + NADP + Loganate (rxn04065; conditional)
NADPH + O2 + H+ + Loganate <=> 2 H2O + NADP + Secologanate (rxn04066; conditional)
Loganate <=> H2O + 10-Deoxygeniposidic acid (rxn04127; gapfilling)

The pathway above is Monoterpenoid biosynthesis.